NRIF signals cell death from the nucleus

Organism: Homo sapiens
Source: Reactome R-HSA-205043; GO: positive regulation of apoptotic process (GO:0043065)

NRIF (nuclear receptor-interacting factor) is a DNA binding protein that is essential for p75-mediated apoptosis in retina and sympathetic neurons. Neurotrophin or proneurotrophin binding to p75TR induces nuclear translocation of NRIF, which involves gamma-secretase cleavage of p75NTR ICD (Intra Cellular Domain). Once in the nucleus, NRIF mediates apoptosis, probably by acting as transcription factor.
PMID: 15721744

Parent pathway: Cell death signalling via NRAGE, NRIF and NADE

Steps in order:

(1) NRIF binds to p75NTR
Equation: mature NGF homodimer:p75NTR [plasma membrane] + ITGB3BP [cytosol] => NGF ligand:p75NTR:NRIF [plasma membrane]
NRIF is a ubiquitously expressed zinc finger protein of the Kruppel family that may transduce cell death signals during development and functions in association with TRAF6 to induce activation of JNK. NRIF-induced cell death through p75NTR requires p53 and NRIF nuclear translocation, which is modulated by TRAF6-mediated polyubiquitination of NRIF at lysine 63.
Where:
  mature NGF homodimer:p75NTR = complex of mature beta-NGF homodimer, NGFR
  mature beta-NGF homodimer = complex of 2 NGF
  NGF ligand:p75NTR:NRIF = complex of mature NGF homodimer:p75NTR, ITGB3BP
Follows, from another pathway: NGF homodimer binds to p75NTR (in NFG and proNGF binds to p75NTR)
Followed by: step 2

(2) TRAF6 binds to p75NTR:NRIF
Equation: NGF ligand:p75NTR:NRIF [plasma membrane] + TRAF6 homotrimer [cytosol] => NGF ligand:p75NTR:NRIF:TRAF6 [plasma membrane]
Upon neurotrophin stimulation, p75NTR interacts with the ubiquitin 3 ligase TRAF6 (TNF receptor-associated factor 6). It is unclear whether TRAF6 binds to p75NTR directly, or whether it needs to be recruited through an adaptor protein such as MyD88.Recruitment of NRIF and TRAF6 to p75NTR is followed by an interaction between the two cytoplasmic proteins, It is possible that the NRIF:TRAF6 interaction promotes formation of a multimeric signalling complex. TRAF6 appears to promote NRIF release from p75NTR
Where:
  TRAF6 homotrimer = complex of 3 TRAF6
  NGF ligand:p75NTR:NRIF:TRAF6 = complex of NGF ligand:p75NTR:NRIF, TRAF6 homotrimer
PMID: 14960584
Followed by: step 3, step 7
Leads on, in another pathway, to: p-T,Y-MAPK8 translocates from the cytosol to the nucleoplasm (in WNT5:FZD7-mediated leishmania damping); Active JNK moves to the nucleus and phosphorylates different transcription factors (in NRAGE signals death through JNK)

(3) gamma-secretase cleaves p75NTR, releasing NRIF and TRAF6
Equation: NGF ligand:p75NTR:NRIF:TRAF6 [plasma membrane] => mature NGF homodimer:p75NTR [plasma membrane] + TRAF6 homotrimer [cytosol] + ITGB3BP [cytosol]
Enzyme or catalyst: gamma-secretase complex [plasma membrane], peptidase activity (EC 3.4)
Neurotrophin or proneurotrophin signalling promotes p75NTR cleavage by gamma-secretase, allowing the release of p75 ICD and NRIF. This mechanism was shown in sympathetic neurons.
Gamma-secretase can be activated in a number of ways, including signalling via p75NTR. The phorbol esther PMA induces p75 cleavage, followed by NRIF nuclear translocation, after 30 min. Neurotrophin binding to p75, instead, triggers the same events only after 12 h.
Where:
  gamma-secretase complex = complex of NCSTN, APH-1, PSEN, PSENEN
  APH-1 = any of APH1B, APH1A
  PSEN = any of PSEN2, PS1
  PSEN2 = complex of PSEN2(298-448), PSEN2(1-297)
  PS1 = complex of PSEN1(299-467), PSEN1(1-298)
PMID: 16630834
Followed by: step 4

(4) TRAF6 polyubiquitinates NRIF
Equation: K63 linked polyubiquitin chain + ITGB3BP => Ubiquitinated NRIF
Location: cytosol
Enzyme or catalyst: TRAF6 homotrimer, ubiquitin-protein transferase activity (EC 6.3.2.19)
TRAF6 attaches a lysine 63-linked polyubiquitin chain to lysine 19 of NRIF. Mutation of NRIF lysine 19 prevents p75-mediated apoptosis. p75NTR cleavage by gamma-secretase is required for NRIF ubiquitination.
Where:
  K63 linked polyubiquitin chain = complex of 63 ubiquitin
  ubiquitin = any of RPS27A(1-76), UBA52(1-76), UBB(1-76), UBB(77-152), UBB(153-228), UBC(1-76), UBC(77-152), UBC(153-228), UBC(229-304), UBC(305-380), UBC(381-456), UBC(457-532), UBC(533-608), UBC(609-684)
  Ubiquitinated NRIF = complex of K63 linked polyubiquitin chain, ITGB3BP
PMID: 16252010
Followed by: step 5, step 6

(5) Polyubiquitinated NRIF binds to p62 (Sequestosome)
Equation: Ubiquitinated NRIF + SQSTM1 => Ubiquitinated NRIF:Sequestosome
Location: cytosol
Enzyme or catalyst: SQSTM1, ubiquitin binding
Binding of NRIF to p62 (Sequestosome) is suspected to modulate NRIF transcriptional activity.
Where:
  Ubiquitinated NRIF:Sequestosome = complex of SQSTM1, K63 linked polyubiquitin chain, ITGB3BP
PMID: 16252010

(6) Polyubiquitinated NRIF migrates to the nucleus
Equation: Ubiquitinated NRIF:Sequestosome [cytosol] => Ubiquitinated NRIF:Sequestosome [nucleoplasm]
NRIF polyubiquitination is necessary for nuclear translocation. The carboxyl terminus of NRIF mediates nuclear localization, whereas the amino terminus prevents it. Once in the nucleus, NRIF regulates gene expression, acting as a transcriptional repressor.
PMID: 16630834

(7) NRIF and TRAF6 may activate JNK
Equation: 2 ATP + MAPK8 => 2 ADP + p-T,Y-MAPK8
Location: cytosol
Enzyme or catalyst: NGF ligand:p75NTR:NRIF:TRAF6 [plasma membrane], JUN kinase activity (EC 2.7.11.24)
NRIF and TRAF6 appear to cooperate in JNK activation. TRAF6 is involved both in JNK activation and in NF-kB activation. Although the NRIF:TRAF6 interaction enhances by threefold the TRAF6-mediated activation of JNK, it only modestly affects TRAF6-mediated activation of NF-kB.
Where:
  p-T,Y-MAPK8: with O-phospho-L-threonine, O4'-phospho-L-tyrosine

Members (16): APH1A, APH1B, ITGB3BP, MAPK8, NCSTN, NGF, NGFR, PSEN1, PSEN2, PSENEN, RPS27A, SQSTM1, TRAF6, UBA52, UBB, UBC